Candidate Homo sapiens genes, from OCR of the figure and alias matching: RAF1, IFNGR1, IFNGR2, STAT1, IRS2, SOCS1, STAT6, IRF4, CCL17

Caption: Identified molecular mechanisms underlying TARC/CCL17 synthesis in selected cell types. Mechanisms involved in induction of TARC/CCL17 synthesis are shown schematically for a human keratinocyte cell lines (HaCaT) and b human monocytes and murine bone marrow–derived macrophages. In HaCaT cells, TNF-α and IFN-γ induce JAK2, p38 MAPK, and Raf-1 activation by phosphorylation after ligation to their dedicated receptors [, ]. Subsequently, activated p38 MAPK phosphorylates STAT1 and NFκB, inducing their activation and translocation into the nucleus to trigger TARC/CCL17 synthesis []. b In human monocytes and murine macrophages, IL-4 and IL-13-induced phosphorylation and homodimerization of STAT6 (following engagement of both types of IL-4 receptors) triggers TARC/CCL17 expression directly by binding the TARC gene promoter [, ]. In addition, activated STAT6 increases transcription of IRF4 and JMJD3, and the latter induces the demethylation of repressive H3K27me3 in the IRF4 promoter region, resulting in enhanced expression of the transcription factor IRF4 that binds directly to the TARC/CCL17 promoter (*the latter mechanism is demonstrated after IL-4 but not IL-13-induction of STAT6) []. A similar pathway is involved in GM-CSF-induced TARC/CCL17 transcription, probably through STAT5 activation []. Engagement of the type 1 IL-4Rα/common-γ chain heterodimeric receptor by IL-4 also recruits IRS2, inducing its phosphorylation and activation. In turn, IRS2 phosphorylates/activates the PI3K/AKT pathway, ultimately leading to TARC/CCL17 transcription []. SOCS1 expression is also induced by IL-4 in healthy human monocytes and has been shown to interact directly with IRS2 and downregulate its activity, through ubiquitination and proteasomal degradation []. This figure was created with BioRender.com. IFN interferon, IL interleukin, IRF interferon regulatory factor, IRS insulin receptor substrate, JAK Janus kinase, JMJD3 Jumonji domain-containing protein D3, MAPK mitogen-activated protein kinases, NFκB nuclear factor-kappa B, PI3K phosphatidylinositol 3-kinase, STAT signal transducer and activator of transcription, SOCS suppressor of cytokine signaling protein, TNF tumor necrosis factor, TYK tyrosine kinase
Paper: What does elevated TARC/CCL17 expression tell us about eosinophilic disorders?. Julien Catherine, et al. Semin Immunopathol. 2021;43(3):439-458. PMC8132044, F1
Pathway figure: What does elevated TARC/CCL17 expression tell us about eosinophilic disorders?
